Caption: A) Akt is activated by extracellular signals that activate PI3K. The tumor suppressor, PTEN is a phospho-lipid phosphatase that negates the activity of PI3K. Akt activation inhibits the FOXO transcription factors and activates mTOR Complex 1 (mTORC1). By increasing cellular metabolism Akt inhibits AMPK activity and increases the level of the by-products of energy metabolism, ROS. The inhibition of FOXOs by Akt inhibits the expression of anti-oxidants, which in turn further increase ROS levels. There is also interplay between FOXOs and mTORC1, whereby Sestrin3 induced by FOXOs activates AMPK and inhibits mTORC1. The activation of mTORC1 by Akt and by AMPK inhibition promotes several anabolic functions, but also elicits negative feedback loops that inhibit Akt. The high levels of FOXM1 in cancer cells could compensate for the suppression of FOXOs through induced expression of anti-oxidants genes.B) Energy stress during certain stages of tumor development increases oxidative stress by decreasing NADPH production through the pentose phosphate pathway (PPP). AMPK activation under energy stress conditions is required to maintain NADPH homeostasis and prevent oxidative stress induced cell death. AMPK activation inhibits the consumption of NADPH by fatty acid synthesis through the phosphorylation and inhibition of acetyl-coA carboxylase 1 (ACC1), and increases NADPH production via fatty acid oxidation, through phosphorylation and inhibition of ACC2.
Paper: Molecular Pathways: Reactive Oxygen Species Homeostasis in Cancer Cells and Implications for Cancer Therapy. Veronique Nogueira, et al. Clin Cancer Res. ;19(16):4309-4314. PMC3933310, F2
Pathway figure: Molecular Pathways: Reactive Oxygen Species Homeostasis in Cancer Cells and Implications for Cancer Therapy
